2,4,5,2',4',5'-hexachlorobiphenyl (part 19 of 20)
Mus musculus, Comparative Toxicogenomics Database, MeSH C014024

- [2,4,4'-trichlorobiphenyl co-treated with 2,5,2',5'-tetrachlorobiphenyl co-treated with 2,4,5,2',5'-pentachlorobiphenyl co-treated with 2,2',3',4,4',5-hexachlorobiphenyl co-treated with 2,4,5,2',4',5'-hexachlorobiphenyl co-treated with PCB 180] results in increased expression of TNRC18 mRNA (PMID 25510870)
- [2,4,4'-trichlorobiphenyl co-treated with 2,5,2',5'-tetrachlorobiphenyl co-treated with 2,4,5,2',5'-pentachlorobiphenyl co-treated with 2,2',3',4,4',5-hexachlorobiphenyl co-treated with 2,4,5,2',4',5'-hexachlorobiphenyl co-treated with PCB 180] results in decreased expression of TNS3 mRNA (PMID 25510870)
- [2,4,4'-trichlorobiphenyl co-treated with 2,5,2',5'-tetrachlorobiphenyl co-treated with 2,4,5,2',5'-pentachlorobiphenyl co-treated with 2,2',3',4,4',5-hexachlorobiphenyl co-treated with 2,4,5,2',4',5'-hexachlorobiphenyl co-treated with PCB 180] results in decreased expression of TOMM7 mRNA (PMID 25510870)
- [2,4,4'-trichlorobiphenyl co-treated with 2,5,2',5'-tetrachlorobiphenyl co-treated with 2,4,5,2',5'-pentachlorobiphenyl co-treated with 2,2',3',4,4',5-hexachlorobiphenyl co-treated with 2,4,5,2',4',5'-hexachlorobiphenyl co-treated with PCB 180] results in increased expression of TOP2A mRNA (PMID 25510870)
- [2,4,4'-trichlorobiphenyl co-treated with 2,5,2',5'-tetrachlorobiphenyl co-treated with 2,4,5,2',5'-pentachlorobiphenyl co-treated with 2,2',3',4,4',5-hexachlorobiphenyl co-treated with 2,4,5,2',4',5'-hexachlorobiphenyl co-treated with PCB 180] results in decreased expression of TOPAZ1 mRNA (PMID 25510870)
- [2,4,4'-trichlorobiphenyl co-treated with 2,5,2',5'-tetrachlorobiphenyl co-treated with 2,4,5,2',5'-pentachlorobiphenyl co-treated with 2,2',3',4,4',5-hexachlorobiphenyl co-treated with 2,4,5,2',4',5'-hexachlorobiphenyl co-treated with PCB 180] results in increased expression of TOPBP1 mRNA (PMID 25510870)
- [2,4,4'-trichlorobiphenyl co-treated with 2,5,2',5'-tetrachlorobiphenyl co-treated with 2,4,5,2',5'-pentachlorobiphenyl co-treated with 2,2',3',4,4',5-hexachlorobiphenyl co-treated with 2,4,5,2',4',5'-hexachlorobiphenyl co-treated with PCB 180] results in decreased expression of TOR3A mRNA (PMID 25510870)
- [2,4,4'-trichlorobiphenyl co-treated with 2,5,2',5'-tetrachlorobiphenyl co-treated with 2,4,5,2',5'-pentachlorobiphenyl co-treated with 2,2',3',4,4',5-hexachlorobiphenyl co-treated with 2,4,5,2',4',5'-hexachlorobiphenyl co-treated with PCB 180] results in increased expression of TOX3 mRNA (PMID 25510870)
- [2,4,4'-trichlorobiphenyl co-treated with 2,5,2',5'-tetrachlorobiphenyl co-treated with 2,4,5,2',5'-pentachlorobiphenyl co-treated with 2,2',3',4,4',5-hexachlorobiphenyl co-treated with 2,4,5,2',4',5'-hexachlorobiphenyl co-treated with PCB 180] results in decreased expression of TPGS1 mRNA (PMID 25510870)
- [2,4,5,2',4',5'-hexachlorobiphenyl co-treated with Diethylnitrosamine] results in increased expression of TPI1 protein (PMID 23457121)
- [2,4,4'-trichlorobiphenyl co-treated with 2,5,2',5'-tetrachlorobiphenyl co-treated with 2,4,5,2',5'-pentachlorobiphenyl co-treated with 2,2',3',4,4',5-hexachlorobiphenyl co-treated with 2,4,5,2',4',5'-hexachlorobiphenyl co-treated with PCB 180] results in decreased expression of TPM3 mRNA (PMID 25510870)
- [2,4,4'-trichlorobiphenyl co-treated with 2,5,2',5'-tetrachlorobiphenyl co-treated with 2,4,5,2',5'-pentachlorobiphenyl co-treated with 2,2',3',4,4',5-hexachlorobiphenyl co-treated with 2,4,5,2',4',5'-hexachlorobiphenyl co-treated with PCB 180] results in increased expression of TPM4 mRNA (PMID 25510870)
- [Tetrachlorodibenzodioxin co-treated with 2,4,5,2',4',5'-hexachlorobiphenyl co-treated with Diethylhexyl Phthalate co-treated with bisphenol A] results in decreased expression of TPMT mRNA (PMID 28433925)
- [2,4,4'-trichlorobiphenyl co-treated with 2,5,2',5'-tetrachlorobiphenyl co-treated with 2,4,5,2',5'-pentachlorobiphenyl co-treated with 2,2',3',4,4',5-hexachlorobiphenyl co-treated with 2,4,5,2',4',5'-hexachlorobiphenyl co-treated with PCB 180] results in increased expression of TPX2 mRNA (PMID 25510870)
- [2,4,4'-trichlorobiphenyl co-treated with 2,5,2',5'-tetrachlorobiphenyl co-treated with 2,4,5,2',5'-pentachlorobiphenyl co-treated with 2,2',3',4,4',5-hexachlorobiphenyl co-treated with 2,4,5,2',4',5'-hexachlorobiphenyl co-treated with PCB 180] results in increased expression of TRAIP mRNA (PMID 25510870)
- [2,4,4'-trichlorobiphenyl co-treated with 2,5,2',5'-tetrachlorobiphenyl co-treated with 2,4,5,2',5'-pentachlorobiphenyl co-treated with 2,2',3',4,4',5-hexachlorobiphenyl co-treated with 2,4,5,2',4',5'-hexachlorobiphenyl co-treated with PCB 180] results in decreased expression of TRANK1 mRNA (PMID 25510870)
- [2,4,4'-trichlorobiphenyl co-treated with 2,5,2',5'-tetrachlorobiphenyl co-treated with 2,4,5,2',5'-pentachlorobiphenyl co-treated with 2,2',3',4,4',5-hexachlorobiphenyl co-treated with 2,4,5,2',4',5'-hexachlorobiphenyl co-treated with PCB 180] results in decreased expression of TRAV3-4 mRNA (PMID 25510870)
- [2,4,4'-trichlorobiphenyl co-treated with 2,5,2',5'-tetrachlorobiphenyl co-treated with 2,4,5,2',5'-pentachlorobiphenyl co-treated with 2,2',3',4,4',5-hexachlorobiphenyl co-treated with 2,4,5,2',4',5'-hexachlorobiphenyl co-treated with PCB 180] results in decreased expression of TRAV7-4 mRNA (PMID 25510870)
- [2,4,4'-trichlorobiphenyl co-treated with 2,5,2',5'-tetrachlorobiphenyl co-treated with 2,4,5,2',5'-pentachlorobiphenyl co-treated with 2,2',3',4,4',5-hexachlorobiphenyl co-treated with 2,4,5,2',4',5'-hexachlorobiphenyl co-treated with PCB 180] results in decreased expression of TRBV1 mRNA (PMID 25510870)
- [2,4,4'-trichlorobiphenyl co-treated with 2,5,2',5'-tetrachlorobiphenyl co-treated with 2,4,5,2',5'-pentachlorobiphenyl co-treated with 2,2',3',4,4',5-hexachlorobiphenyl co-treated with 2,4,5,2',4',5'-hexachlorobiphenyl co-treated with PCB 180] results in decreased expression of TRDN mRNA (PMID 25510870)
- [2,4,4'-trichlorobiphenyl co-treated with 2,5,2',5'-tetrachlorobiphenyl co-treated with 2,4,5,2',5'-pentachlorobiphenyl co-treated with 2,2',3',4,4',5-hexachlorobiphenyl co-treated with 2,4,5,2',4',5'-hexachlorobiphenyl co-treated with PCB 180] results in increased expression of TRIM59 mRNA (PMID 25510870)
- [2,4,4'-trichlorobiphenyl co-treated with 2,5,2',5'-tetrachlorobiphenyl co-treated with 2,4,5,2',5'-pentachlorobiphenyl co-treated with 2,2',3',4,4',5-hexachlorobiphenyl co-treated with 2,4,5,2',4',5'-hexachlorobiphenyl co-treated with PCB 180] results in increased expression of TRIOBP mRNA (PMID 25510870)
- [2,4,4'-trichlorobiphenyl co-treated with 2,5,2',5'-tetrachlorobiphenyl co-treated with 2,4,5,2',5'-pentachlorobiphenyl co-treated with 2,2',3',4,4',5-hexachlorobiphenyl co-treated with 2,4,5,2',4',5'-hexachlorobiphenyl co-treated with PCB 180] results in increased expression of TRIP13 mRNA (PMID 25510870)
- [2,4,4'-trichlorobiphenyl co-treated with 2,5,2',5'-tetrachlorobiphenyl co-treated with 2,4,5,2',5'-pentachlorobiphenyl co-treated with 2,2',3',4,4',5-hexachlorobiphenyl co-treated with 2,4,5,2',4',5'-hexachlorobiphenyl co-treated with PCB 180] results in increased expression of TROAP mRNA (PMID 25510870)
- [2,4,4'-trichlorobiphenyl co-treated with 2,5,2',5'-tetrachlorobiphenyl co-treated with 2,4,5,2',5'-pentachlorobiphenyl co-treated with 2,2',3',4,4',5-hexachlorobiphenyl co-treated with 2,4,5,2',4',5'-hexachlorobiphenyl co-treated with PCB 180] results in increased expression of TRP53 mRNA (PMID 25510870)
- [2,4,4'-trichlorobiphenyl co-treated with 2,5,2',5'-tetrachlorobiphenyl co-treated with 2,4,5,2',5'-pentachlorobiphenyl co-treated with 2,2',3',4,4',5-hexachlorobiphenyl co-treated with 2,4,5,2',4',5'-hexachlorobiphenyl co-treated with PCB 180] results in increased expression of TRP53 protein (PMID 25510870)
- [2,4,4'-trichlorobiphenyl co-treated with 2,5,2',5'-tetrachlorobiphenyl co-treated with 2,4,5,2',5'-pentachlorobiphenyl co-treated with 2,2',3',4,4',5-hexachlorobiphenyl co-treated with 2,4,5,2',4',5'-hexachlorobiphenyl co-treated with PCB 180] results in increased expression of TRP53I11 mRNA (PMID 25510870)
- [2,4,4'-trichlorobiphenyl co-treated with 2,5,2',5'-tetrachlorobiphenyl co-treated with 2,4,5,2',5'-pentachlorobiphenyl co-treated with 2,2',3',4,4',5-hexachlorobiphenyl co-treated with 2,4,5,2',4',5'-hexachlorobiphenyl co-treated with PCB 180] results in decreased expression of TRPC7 mRNA (PMID 25510870)
- [Tetrachlorodibenzodioxin co-treated with 2,4,5,2',4',5'-hexachlorobiphenyl co-treated with Diethylhexyl Phthalate co-treated with bisphenol A] results in increased expression of TSC22D3 mRNA (PMID 32784060)
- [2,4,4'-trichlorobiphenyl co-treated with 2,5,2',5'-tetrachlorobiphenyl co-treated with 2,4,5,2',5'-pentachlorobiphenyl co-treated with 2,2',3',4,4',5-hexachlorobiphenyl co-treated with 2,4,5,2',4',5'-hexachlorobiphenyl co-treated with PCB 180] results in decreased expression of TSGA13 mRNA (PMID 25510870)
- [2,4,4'-trichlorobiphenyl co-treated with 2,5,2',5'-tetrachlorobiphenyl co-treated with 2,4,5,2',5'-pentachlorobiphenyl co-treated with 2,2',3',4,4',5-hexachlorobiphenyl co-treated with 2,4,5,2',4',5'-hexachlorobiphenyl co-treated with PCB 180] results in increased expression of TSHZ2 mRNA (PMID 25510870)
- [2,4,4'-trichlorobiphenyl co-treated with 2,5,2',5'-tetrachlorobiphenyl co-treated with 2,4,5,2',5'-pentachlorobiphenyl co-treated with 2,2',3',4,4',5-hexachlorobiphenyl co-treated with 2,4,5,2',4',5'-hexachlorobiphenyl co-treated with PCB 180] results in increased expression of TSPAN18 mRNA (PMID 25510870)
- [2,4,4'-trichlorobiphenyl co-treated with 2,5,2',5'-tetrachlorobiphenyl co-treated with 2,4,5,2',5'-pentachlorobiphenyl co-treated with 2,2',3',4,4',5-hexachlorobiphenyl co-treated with 2,4,5,2',4',5'-hexachlorobiphenyl co-treated with PCB 180] results in decreased expression of TSPAN2 mRNA (PMID 25510870)
- [2,4,4'-trichlorobiphenyl co-treated with 2,5,2',5'-tetrachlorobiphenyl co-treated with 2,4,5,2',5'-pentachlorobiphenyl co-treated with 2,2',3',4,4',5-hexachlorobiphenyl co-treated with 2,4,5,2',4',5'-hexachlorobiphenyl co-treated with PCB 180] results in decreased expression of TSPEAR mRNA (PMID 25510870)
- [2,4,4'-trichlorobiphenyl co-treated with 2,5,2',5'-tetrachlorobiphenyl co-treated with 2,4,5,2',5'-pentachlorobiphenyl co-treated with 2,2',3',4,4',5-hexachlorobiphenyl co-treated with 2,4,5,2',4',5'-hexachlorobiphenyl co-treated with PCB 180] results in increased expression of TTC28 mRNA (PMID 25510870)
- [2,4,4'-trichlorobiphenyl co-treated with 2,5,2',5'-tetrachlorobiphenyl co-treated with 2,4,5,2',5'-pentachlorobiphenyl co-treated with 2,2',3',4,4',5-hexachlorobiphenyl co-treated with 2,4,5,2',4',5'-hexachlorobiphenyl co-treated with PCB 180] results in decreased expression of TTC3 mRNA (PMID 25510870)
- [2,4,4'-trichlorobiphenyl co-treated with 2,5,2',5'-tetrachlorobiphenyl co-treated with 2,4,5,2',5'-pentachlorobiphenyl co-treated with 2,2',3',4,4',5-hexachlorobiphenyl co-treated with 2,4,5,2',4',5'-hexachlorobiphenyl co-treated with PCB 180] results in decreased expression of TTC36 mRNA (PMID 25510870)
- [2,4,4'-trichlorobiphenyl co-treated with 2,5,2',5'-tetrachlorobiphenyl co-treated with 2,4,5,2',5'-pentachlorobiphenyl co-treated with 2,2',3',4,4',5-hexachlorobiphenyl co-treated with 2,4,5,2',4',5'-hexachlorobiphenyl co-treated with PCB 180] results in decreased expression of TTC39A mRNA (PMID 25510870)
- [2,4,4'-trichlorobiphenyl co-treated with 2,5,2',5'-tetrachlorobiphenyl co-treated with 2,4,5,2',5'-pentachlorobiphenyl co-treated with 2,2',3',4,4',5-hexachlorobiphenyl co-treated with 2,4,5,2',4',5'-hexachlorobiphenyl co-treated with PCB 180] results in increased expression of TTF2 mRNA (PMID 25510870)
- [2,4,4'-trichlorobiphenyl co-treated with 2,5,2',5'-tetrachlorobiphenyl co-treated with 2,4,5,2',5'-pentachlorobiphenyl co-treated with 2,2',3',4,4',5-hexachlorobiphenyl co-treated with 2,4,5,2',4',5'-hexachlorobiphenyl co-treated with PCB 180] results in increased expression of TTK mRNA (PMID 25510870)
- [2,4,4'-trichlorobiphenyl co-treated with 2,5,2',5'-tetrachlorobiphenyl co-treated with 2,4,5,2',5'-pentachlorobiphenyl co-treated with 2,2',3',4,4',5-hexachlorobiphenyl co-treated with 2,4,5,2',4',5'-hexachlorobiphenyl co-treated with PCB 180] results in decreased expression of TTLL13 mRNA (PMID 25510870)
- [2,4,4'-trichlorobiphenyl co-treated with 2,5,2',5'-tetrachlorobiphenyl co-treated with 2,4,5,2',5'-pentachlorobiphenyl co-treated with 2,2',3',4,4',5-hexachlorobiphenyl co-treated with 2,4,5,2',4',5'-hexachlorobiphenyl co-treated with PCB 180] results in decreased expression of TTLL5 mRNA (PMID 25510870)
- [2,4,4'-trichlorobiphenyl co-treated with 2,5,2',5'-tetrachlorobiphenyl co-treated with 2,4,5,2',5'-pentachlorobiphenyl co-treated with 2,2',3',4,4',5-hexachlorobiphenyl co-treated with 2,4,5,2',4',5'-hexachlorobiphenyl co-treated with PCB 180] results in decreased expression of TTLL7 mRNA (PMID 25510870)
- [2,4,4'-trichlorobiphenyl co-treated with 2,5,2',5'-tetrachlorobiphenyl co-treated with 2,4,5,2',5'-pentachlorobiphenyl co-treated with 2,2',3',4,4',5-hexachlorobiphenyl co-treated with 2,4,5,2',4',5'-hexachlorobiphenyl co-treated with PCB 180] results in decreased expression of TTPA mRNA (PMID 25510870)
- [2,4,4'-trichlorobiphenyl co-treated with 2,5,2',5'-tetrachlorobiphenyl co-treated with 2,4,5,2',5'-pentachlorobiphenyl co-treated with 2,2',3',4,4',5-hexachlorobiphenyl co-treated with 2,4,5,2',4',5'-hexachlorobiphenyl co-treated with PCB 180] results in decreased expression of TTR mRNA (PMID 25510870)
- [2,4,4'-trichlorobiphenyl co-treated with 2,5,2',5'-tetrachlorobiphenyl co-treated with 2,4,5,2',5'-pentachlorobiphenyl co-treated with 2,2',3',4,4',5-hexachlorobiphenyl co-treated with 2,4,5,2',4',5'-hexachlorobiphenyl co-treated with PCB 180] results in decreased expression of TUBA3A mRNA (PMID 25510870)
- [2,4,4'-trichlorobiphenyl co-treated with 2,5,2',5'-tetrachlorobiphenyl co-treated with 2,4,5,2',5'-pentachlorobiphenyl co-treated with 2,2',3',4,4',5-hexachlorobiphenyl co-treated with 2,4,5,2',4',5'-hexachlorobiphenyl co-treated with PCB 180] results in decreased expression of TUBA8 mRNA (PMID 25510870)
- [2,4,4'-trichlorobiphenyl co-treated with 2,5,2',5'-tetrachlorobiphenyl co-treated with 2,4,5,2',5'-pentachlorobiphenyl co-treated with 2,2',3',4,4',5-hexachlorobiphenyl co-treated with 2,4,5,2',4',5'-hexachlorobiphenyl co-treated with PCB 180] results in increased expression of TUBA-RS1 mRNA (PMID 25510870)
- [2,4,4'-trichlorobiphenyl co-treated with 2,5,2',5'-tetrachlorobiphenyl co-treated with 2,4,5,2',5'-pentachlorobiphenyl co-treated with 2,2',3',4,4',5-hexachlorobiphenyl co-treated with 2,4,5,2',4',5'-hexachlorobiphenyl co-treated with PCB 180] results in decreased expression of TUBG2 mRNA (PMID 25510870)
- [2,4,4'-trichlorobiphenyl co-treated with 2,5,2',5'-tetrachlorobiphenyl co-treated with 2,4,5,2',5'-pentachlorobiphenyl co-treated with 2,2',3',4,4',5-hexachlorobiphenyl co-treated with 2,4,5,2',4',5'-hexachlorobiphenyl co-treated with PCB 180] results in increased expression of TUG1 mRNA (PMID 25510870)
- [2,4,4'-trichlorobiphenyl co-treated with 2,5,2',5'-tetrachlorobiphenyl co-treated with 2,4,5,2',5'-pentachlorobiphenyl co-treated with 2,2',3',4,4',5-hexachlorobiphenyl co-treated with 2,4,5,2',4',5'-hexachlorobiphenyl co-treated with PCB 180] results in increased expression of TYMS-PS mRNA (PMID 25510870)
- [2,4,4'-trichlorobiphenyl co-treated with 2,5,2',5'-tetrachlorobiphenyl co-treated with 2,4,5,2',5'-pentachlorobiphenyl co-treated with 2,2',3',4,4',5-hexachlorobiphenyl co-treated with 2,4,5,2',4',5'-hexachlorobiphenyl co-treated with PCB 180] results in decreased expression of UAP1L1 mRNA (PMID 25510870)
- [2,4,4'-trichlorobiphenyl co-treated with 2,5,2',5'-tetrachlorobiphenyl co-treated with 2,4,5,2',5'-pentachlorobiphenyl co-treated with 2,2',3',4,4',5-hexachlorobiphenyl co-treated with 2,4,5,2',4',5'-hexachlorobiphenyl co-treated with PCB 180] results in increased expression of UBE2C mRNA (PMID 25510870)
- [2,4,4'-trichlorobiphenyl co-treated with 2,5,2',5'-tetrachlorobiphenyl co-treated with 2,4,5,2',5'-pentachlorobiphenyl co-treated with 2,2',3',4,4',5-hexachlorobiphenyl co-treated with 2,4,5,2',4',5'-hexachlorobiphenyl co-treated with PCB 180] results in increased expression of UBE2T mRNA (PMID 25510870)
- [2,4,4'-trichlorobiphenyl co-treated with 2,5,2',5'-tetrachlorobiphenyl co-treated with 2,4,5,2',5'-pentachlorobiphenyl co-treated with 2,2',3',4,4',5-hexachlorobiphenyl co-treated with 2,4,5,2',4',5'-hexachlorobiphenyl co-treated with PCB 180] results in decreased expression of UBE2W mRNA (PMID 25510870)
- [2,4,4'-trichlorobiphenyl co-treated with 2,5,2',5'-tetrachlorobiphenyl co-treated with 2,4,5,2',5'-pentachlorobiphenyl co-treated with 2,2',3',4,4',5-hexachlorobiphenyl co-treated with 2,4,5,2',4',5'-hexachlorobiphenyl co-treated with PCB 180] results in increased expression of UBN2 mRNA (PMID 25510870)
- [2,4,5,2',4',5'-hexachlorobiphenyl co-treated with Diethylnitrosamine] results in increased expression of UGDH protein (PMID 23457121)
- [Tetrachlorodibenzodioxin co-treated with bisphenol A co-treated with 2,4,5,2',4',5'-hexachlorobiphenyl co-treated with Diethylhexyl Phthalate] inhibits the reaction [Dietary Fats results in increased expression of UGT1A1 mRNA] (PMID 23756648)
- 2,4,5,2',4',5'-hexachlorobiphenyl promotes the reaction [Tetrachlorodibenzodioxin results in increased expression of UGT1A6B mRNA] (PMID 21851831)
- [2,4,4'-trichlorobiphenyl co-treated with 2,5,2',5'-tetrachlorobiphenyl co-treated with 2,4,5,2',5'-pentachlorobiphenyl co-treated with 2,2',3',4,4',5-hexachlorobiphenyl co-treated with 2,4,5,2',4',5'-hexachlorobiphenyl co-treated with PCB 180] results in decreased expression of UHMK1 mRNA (PMID 25510870)
- [2,4,4'-trichlorobiphenyl co-treated with 2,5,2',5'-tetrachlorobiphenyl co-treated with 2,4,5,2',5'-pentachlorobiphenyl co-treated with 2,2',3',4,4',5-hexachlorobiphenyl co-treated with 2,4,5,2',4',5'-hexachlorobiphenyl co-treated with PCB 180] results in increased expression of UHRF1 mRNA (PMID 25510870)
- [2,4,4'-trichlorobiphenyl co-treated with 2,5,2',5'-tetrachlorobiphenyl co-treated with 2,4,5,2',5'-pentachlorobiphenyl co-treated with 2,2',3',4,4',5-hexachlorobiphenyl co-treated with 2,4,5,2',4',5'-hexachlorobiphenyl co-treated with PCB 180] results in decreased expression of UIMC1 mRNA (PMID 25510870)
- [2,4,4'-trichlorobiphenyl co-treated with 2,5,2',5'-tetrachlorobiphenyl co-treated with 2,4,5,2',5'-pentachlorobiphenyl co-treated with 2,2',3',4,4',5-hexachlorobiphenyl co-treated with 2,4,5,2',4',5'-hexachlorobiphenyl co-treated with PCB 180] results in increased expression of ULBP1 mRNA (PMID 25510870)
- [2,4,4'-trichlorobiphenyl co-treated with 2,5,2',5'-tetrachlorobiphenyl co-treated with 2,4,5,2',5'-pentachlorobiphenyl co-treated with 2,2',3',4,4',5-hexachlorobiphenyl co-treated with 2,4,5,2',4',5'-hexachlorobiphenyl co-treated with PCB 180] results in increased expression of UNC45B mRNA (PMID 25510870)
- [2,4,4'-trichlorobiphenyl co-treated with 2,5,2',5'-tetrachlorobiphenyl co-treated with 2,4,5,2',5'-pentachlorobiphenyl co-treated with 2,2',3',4,4',5-hexachlorobiphenyl co-treated with 2,4,5,2',4',5'-hexachlorobiphenyl co-treated with PCB 180] results in decreased expression of UNC80 mRNA (PMID 25510870)
- [2,4,4'-trichlorobiphenyl co-treated with 2,5,2',5'-tetrachlorobiphenyl co-treated with 2,4,5,2',5'-pentachlorobiphenyl co-treated with 2,2',3',4,4',5-hexachlorobiphenyl co-treated with 2,4,5,2',4',5'-hexachlorobiphenyl co-treated with PCB 180] results in decreased expression of UQCR10 mRNA (PMID 25510870)
- [2,4,4'-trichlorobiphenyl co-treated with 2,5,2',5'-tetrachlorobiphenyl co-treated with 2,4,5,2',5'-pentachlorobiphenyl co-treated with 2,2',3',4,4',5-hexachlorobiphenyl co-treated with 2,4,5,2',4',5'-hexachlorobiphenyl co-treated with PCB 180] results in decreased expression of UQCR11 mRNA (PMID 25510870)
- [2,4,4'-trichlorobiphenyl co-treated with 2,5,2',5'-tetrachlorobiphenyl co-treated with 2,4,5,2',5'-pentachlorobiphenyl co-treated with 2,2',3',4,4',5-hexachlorobiphenyl co-treated with 2,4,5,2',4',5'-hexachlorobiphenyl co-treated with PCB 180] results in decreased expression of UQCRH mRNA (PMID 25510870)
- [2,4,4'-trichlorobiphenyl co-treated with 2,5,2',5'-tetrachlorobiphenyl co-treated with 2,4,5,2',5'-pentachlorobiphenyl co-treated with 2,2',3',4,4',5-hexachlorobiphenyl co-treated with 2,4,5,2',4',5'-hexachlorobiphenyl co-treated with PCB 180] results in decreased expression of URAD mRNA (PMID 25510870)
- [2,4,4'-trichlorobiphenyl co-treated with 2,5,2',5'-tetrachlorobiphenyl co-treated with 2,4,5,2',5'-pentachlorobiphenyl co-treated with 2,2',3',4,4',5-hexachlorobiphenyl co-treated with 2,4,5,2',4',5'-hexachlorobiphenyl co-treated with PCB 180] results in increased expression of URB1 mRNA (PMID 25510870)
- [2,4,4'-trichlorobiphenyl co-treated with 2,5,2',5'-tetrachlorobiphenyl co-treated with 2,4,5,2',5'-pentachlorobiphenyl co-treated with 2,2',3',4,4',5-hexachlorobiphenyl co-treated with 2,4,5,2',4',5'-hexachlorobiphenyl co-treated with PCB 180] results in increased expression of URB2 mRNA (PMID 25510870)
- [2,4,4'-trichlorobiphenyl co-treated with 2,5,2',5'-tetrachlorobiphenyl co-treated with 2,4,5,2',5'-pentachlorobiphenyl co-treated with 2,2',3',4,4',5-hexachlorobiphenyl co-treated with 2,4,5,2',4',5'-hexachlorobiphenyl co-treated with PCB 180] results in decreased expression of USH1C mRNA (PMID 25510870)
- [2,4,4'-trichlorobiphenyl co-treated with 2,5,2',5'-tetrachlorobiphenyl co-treated with 2,4,5,2',5'-pentachlorobiphenyl co-treated with 2,2',3',4,4',5-hexachlorobiphenyl co-treated with 2,4,5,2',4',5'-hexachlorobiphenyl co-treated with PCB 180] results in decreased expression of USP17LA mRNA (PMID 25510870)
- [Tetrachlorodibenzodioxin co-treated with 2,4,5,2',4',5'-hexachlorobiphenyl co-treated with Diethylhexyl Phthalate co-treated with bisphenol A] results in increased expression of USP2 mRNA (PMID 28433925)
- [2,4,4'-trichlorobiphenyl co-treated with 2,5,2',5'-tetrachlorobiphenyl co-treated with 2,4,5,2',5'-pentachlorobiphenyl co-treated with 2,2',3',4,4',5-hexachlorobiphenyl co-treated with 2,4,5,2',4',5'-hexachlorobiphenyl co-treated with PCB 180] results in decreased expression of USP31 mRNA (PMID 25510870)
- [2,4,4'-trichlorobiphenyl co-treated with 2,5,2',5'-tetrachlorobiphenyl co-treated with 2,4,5,2',5'-pentachlorobiphenyl co-treated with 2,2',3',4,4',5-hexachlorobiphenyl co-treated with 2,4,5,2',4',5'-hexachlorobiphenyl co-treated with PCB 180] results in increased expression of USP43 mRNA (PMID 25510870)
- [2,4,4'-trichlorobiphenyl co-treated with 2,5,2',5'-tetrachlorobiphenyl co-treated with 2,4,5,2',5'-pentachlorobiphenyl co-treated with 2,2',3',4,4',5-hexachlorobiphenyl co-treated with 2,4,5,2',4',5'-hexachlorobiphenyl co-treated with PCB 180] results in increased expression of USP44 mRNA (PMID 25510870)
- [2,4,4'-trichlorobiphenyl co-treated with 2,5,2',5'-tetrachlorobiphenyl co-treated with 2,4,5,2',5'-pentachlorobiphenyl co-treated with 2,2',3',4,4',5-hexachlorobiphenyl co-treated with 2,4,5,2',4',5'-hexachlorobiphenyl co-treated with PCB 180] results in increased expression of USP49 mRNA (PMID 25510870)
- [2,4,4'-trichlorobiphenyl co-treated with 2,5,2',5'-tetrachlorobiphenyl co-treated with 2,4,5,2',5'-pentachlorobiphenyl co-treated with 2,2',3',4,4',5-hexachlorobiphenyl co-treated with 2,4,5,2',4',5'-hexachlorobiphenyl co-treated with PCB 180] results in decreased expression of UTS2 mRNA (PMID 25510870)
- [2,4,4'-trichlorobiphenyl co-treated with 2,5,2',5'-tetrachlorobiphenyl co-treated with 2,4,5,2',5'-pentachlorobiphenyl co-treated with 2,2',3',4,4',5-hexachlorobiphenyl co-treated with 2,4,5,2',4',5'-hexachlorobiphenyl co-treated with PCB 180] results in decreased expression of UTS2B mRNA (PMID 25510870)
- [2,4,4'-trichlorobiphenyl co-treated with 2,5,2',5'-tetrachlorobiphenyl co-treated with 2,4,5,2',5'-pentachlorobiphenyl co-treated with 2,2',3',4,4',5-hexachlorobiphenyl co-treated with 2,4,5,2',4',5'-hexachlorobiphenyl co-treated with PCB 180] results in decreased expression of UXS1 mRNA (PMID 25510870)
- [2,4,4'-trichlorobiphenyl co-treated with 2,5,2',5'-tetrachlorobiphenyl co-treated with 2,4,5,2',5'-pentachlorobiphenyl co-treated with 2,2',3',4,4',5-hexachlorobiphenyl co-treated with 2,4,5,2',4',5'-hexachlorobiphenyl co-treated with PCB 180] results in decreased expression of V1RA8 mRNA (PMID 25510870)
- [2,4,4'-trichlorobiphenyl co-treated with 2,5,2',5'-tetrachlorobiphenyl co-treated with 2,4,5,2',5'-pentachlorobiphenyl co-treated with 2,2',3',4,4',5-hexachlorobiphenyl co-treated with 2,4,5,2',4',5'-hexachlorobiphenyl co-treated with PCB 180] results in decreased expression of VAMP1 mRNA (PMID 25510870)
- [2,4,4'-trichlorobiphenyl co-treated with 2,5,2',5'-tetrachlorobiphenyl co-treated with 2,4,5,2',5'-pentachlorobiphenyl co-treated with 2,2',3',4,4',5-hexachlorobiphenyl co-treated with 2,4,5,2',4',5'-hexachlorobiphenyl co-treated with PCB 180] results in increased expression of VEGFD mRNA (PMID 25510870)
- [2,4,4'-trichlorobiphenyl co-treated with 2,5,2',5'-tetrachlorobiphenyl co-treated with 2,4,5,2',5'-pentachlorobiphenyl co-treated with 2,2',3',4,4',5-hexachlorobiphenyl co-treated with 2,4,5,2',4',5'-hexachlorobiphenyl co-treated with PCB 180] results in increased expression of VIPR1 mRNA (PMID 25510870)
- [2,4,4'-trichlorobiphenyl co-treated with 2,5,2',5'-tetrachlorobiphenyl co-treated with 2,4,5,2',5'-pentachlorobiphenyl co-treated with 2,2',3',4,4',5-hexachlorobiphenyl co-treated with 2,4,5,2',4',5'-hexachlorobiphenyl co-treated with PCB 180] results in decreased expression of VMN1R206 mRNA (PMID 25510870)
- [2,4,4'-trichlorobiphenyl co-treated with 2,5,2',5'-tetrachlorobiphenyl co-treated with 2,4,5,2',5'-pentachlorobiphenyl co-treated with 2,2',3',4,4',5-hexachlorobiphenyl co-treated with 2,4,5,2',4',5'-hexachlorobiphenyl co-treated with PCB 180] results in decreased expression of VMN1R231 mRNA (PMID 25510870)
- [2,4,4'-trichlorobiphenyl co-treated with 2,5,2',5'-tetrachlorobiphenyl co-treated with 2,4,5,2',5'-pentachlorobiphenyl co-treated with 2,2',3',4,4',5-hexachlorobiphenyl co-treated with 2,4,5,2',4',5'-hexachlorobiphenyl co-treated with PCB 180] results in decreased expression of VMN1R65 mRNA (PMID 25510870)
- [2,4,4'-trichlorobiphenyl co-treated with 2,5,2',5'-tetrachlorobiphenyl co-treated with 2,4,5,2',5'-pentachlorobiphenyl co-treated with 2,2',3',4,4',5-hexachlorobiphenyl co-treated with 2,4,5,2',4',5'-hexachlorobiphenyl co-treated with PCB 180] results in increased expression of VMN2R121 mRNA (PMID 25510870)
- [2,4,4'-trichlorobiphenyl co-treated with 2,5,2',5'-tetrachlorobiphenyl co-treated with 2,4,5,2',5'-pentachlorobiphenyl co-treated with 2,2',3',4,4',5-hexachlorobiphenyl co-treated with 2,4,5,2',4',5'-hexachlorobiphenyl co-treated with PCB 180] results in increased expression of VMN2R123 mRNA (PMID 25510870)
- [2,4,4'-trichlorobiphenyl co-treated with 2,5,2',5'-tetrachlorobiphenyl co-treated with 2,4,5,2',5'-pentachlorobiphenyl co-treated with 2,2',3',4,4',5-hexachlorobiphenyl co-treated with 2,4,5,2',4',5'-hexachlorobiphenyl co-treated with PCB 180] results in decreased expression of VMN2R28 mRNA (PMID 25510870)
- [2,4,4'-trichlorobiphenyl co-treated with 2,5,2',5'-tetrachlorobiphenyl co-treated with 2,4,5,2',5'-pentachlorobiphenyl co-treated with 2,2',3',4,4',5-hexachlorobiphenyl co-treated with 2,4,5,2',4',5'-hexachlorobiphenyl co-treated with PCB 180] results in increased expression of VMN2R85 mRNA (PMID 25510870)
- [2,4,4'-trichlorobiphenyl co-treated with 2,5,2',5'-tetrachlorobiphenyl co-treated with 2,4,5,2',5'-pentachlorobiphenyl co-treated with 2,2',3',4,4',5-hexachlorobiphenyl co-treated with 2,4,5,2',4',5'-hexachlorobiphenyl co-treated with PCB 180] results in increased expression of VMN2R86 mRNA (PMID 25510870)
- [2,4,4'-trichlorobiphenyl co-treated with 2,5,2',5'-tetrachlorobiphenyl co-treated with 2,4,5,2',5'-pentachlorobiphenyl co-treated with 2,2',3',4,4',5-hexachlorobiphenyl co-treated with 2,4,5,2',4',5'-hexachlorobiphenyl co-treated with PCB 180] results in increased expression of VMN2R89 mRNA (PMID 25510870)
- [Tetrachlorodibenzodioxin co-treated with 2,4,5,2',4',5'-hexachlorobiphenyl co-treated with Diethylhexyl Phthalate co-treated with bisphenol A] results in increased expression of VNN1 mRNA (PMID 28433925)
- [2,4,4'-trichlorobiphenyl co-treated with 2,5,2',5'-tetrachlorobiphenyl co-treated with 2,4,5,2',5'-pentachlorobiphenyl co-treated with 2,2',3',4,4',5-hexachlorobiphenyl co-treated with 2,4,5,2',4',5'-hexachlorobiphenyl co-treated with PCB 180] results in increased expression of VSIG10 mRNA (PMID 25510870)
- [2,4,4'-trichlorobiphenyl co-treated with 2,5,2',5'-tetrachlorobiphenyl co-treated with 2,4,5,2',5'-pentachlorobiphenyl co-treated with 2,2',3',4,4',5-hexachlorobiphenyl co-treated with 2,4,5,2',4',5'-hexachlorobiphenyl co-treated with PCB 180] results in decreased expression of VSTM2L mRNA (PMID 25510870)
- [2,4,4'-trichlorobiphenyl co-treated with 2,5,2',5'-tetrachlorobiphenyl co-treated with 2,4,5,2',5'-pentachlorobiphenyl co-treated with 2,2',3',4,4',5-hexachlorobiphenyl co-treated with 2,4,5,2',4',5'-hexachlorobiphenyl co-treated with PCB 180] results in decreased expression of VTCN1 mRNA (PMID 25510870)
- [2,4,4'-trichlorobiphenyl co-treated with 2,5,2',5'-tetrachlorobiphenyl co-treated with 2,4,5,2',5'-pentachlorobiphenyl co-treated with 2,2',3',4,4',5-hexachlorobiphenyl co-treated with 2,4,5,2',4',5'-hexachlorobiphenyl co-treated with PCB 180] results in decreased expression of VWC2L mRNA (PMID 25510870)
